# linalool isomerase
KEGG ortholog K22963
Symbol: lis
EC: 5.4.4.8

Functional classification
KEGG Orthology (KO) > Not Included in Pathway or Brite > Unclassified: metabolism > Enzymes with EC numbers
Enzymes > 5. Isomerases > 5.4  Intramolecular transferases > 5.4.4  Transferring hydroxy groups > 5.4.4.8  linalool isomerase

References
Marmulla R et al. Linalool isomerase, a membrane-anchored enzyme in the anaerobic monoterpene degradation in Thauera linaloolentis 47Lol. BMC Biochem 17:6 (2016) doi:10.1186/s12858-016-0062-0
